1H,1H,10H,10H-perfluorodecane-1,10-diol
Danio rerio, Comparative Toxicogenomics Database, MeSH C546883

1H,1H,10H,10H-perfluorodecane-1,10-diol results in decreased expression of mRNA:
- a2m2d, aanat2, abca2, abca4b, abcc1, abhd2a, abhd3, abtb1, abtb2a, acadl, acadm, acadvl, acap3a, acsl1b, acta1a, acta1b, actc1b, acte1, actmap, actn3a, actn3b, adam23a, adamts2a, adcyap1a, adcyap1b, adcyap1r1a, add2, adgra1a, adgrb1a, adgrb3, adgrg6, adgrl3.1, adipor1a, adprs, adra2b, adss1, aebp1b, aff2, agap1, agap2, aglb, ago4, agxta, ahr1b, aif1l, ajap1, ak5, akap12a, alg9, amd1, amer2, ampd1, ampd3a, amph, and1, and2, ank1b, ank2a, ank2b, ank3a, ankmy1, ankrd13d, ankrd1b, ankrd33ba, anks1ab, anks1b, anks4b, ano2b, anp32e, anxa13, ap3b2, apba1a, apba1b, apba2b, apc, apc2, aplp1, apoea, appa, arf3a, arhgap20, arhgap23b, arhgap35b, arhgdig, arhgef15b, arhgef4, arid1b, arl13a, arl3l1, arl3l2, arl6, arl8a, arnt2, arsia, asap1a, asb14b, asic2, asip2b, asphd1, aspn, astn1, astn2, atat1, atcayb, atf7ip, atg4da, atn1, atoh1c, atp1a1b, atp1a3a, atp1a3b, atp1b2a, atp1b2b, atp1b4, atp2a1l, atp2b1a, atp2b1b, atp2b2, atp2b3a, atp2b3b, mt-atp6, atp6ap1a, atp6ap1la, atp6ap1lb, atp6v0a1b, atp6v0cb, atp6v0d1, atp6v1b2b, atp6v1e1b, atp6v0e2, atrnl1b, atrx, atxn1b, atxn2, avp, b3galt2, b3gat1b, b3gnt5a, b4galnt1b, b9d1, baiap3, barhl1a, barhl2, basp1, bcl11aa, bcl11ba, bcl11bb, bcl2l13, bcl6aa, bcl7a (PMID 39104825)
- bcorl1, bdnf, bean1, bfsp2, bgna, bhlhe22, bhlhe23, bicd2b, bicdl1, bicdl2l, birc7, bmal1b, bmpr2a, bmpr2b, bnc2, bpgm, brd8a, brinp3a.1, brsk2b, bsnb, btbd3b, bzw1a, nwk, c1qtnf4, ca10a, ca16b, ca4a, ca7, cacna1ab, cacna1da, cacna2d4a, cacnb2a, cacng2a, cacng3b, cacng8a, cacng8b, cadm2b, cadm3, cadm4, cadpsb, calb2a, calb2b, cald1b, calm1a, calm2a, calm3b, calr, calr3a, calr3b, camk1db, camk1gb, camk2d2, camk2g1, camk2g2, CAMK2N1, camk4, camsap1a, camsap2a, camta1a, camta1b, canx, capn3a, capza1b, carmil2, carmil3, caskin1, casp3a, casp7, casq1a, cbln1, cbln2b, cbx1b, ccdc3b, ccdc47, ccdc85b, ccdc88aa, ccl25b, ccl44, ccser2a, cd248a, cd59b, cd81a, cd82b, cd99l2, cd9a, cdc14ab, cdh11, cdh13, cdh4, cdh8, cdk5r2a, cdk5r2b, cdkl5, cdkn1bb, cdr2l, celf2, celf3a, celf4, celf5a, cep170bb, cep43, cerkl, cers6, cetn2, cfap92, cfl2, chchd6a, chd3, chd4a, chd5, chd6, chd9, chga, chmp5a, chmp6a, chn1, chrm2a, chrna6, chrnb2, chst12a, chst15a, chst2b, chtopa, cib2, cilp2, cirbpb, ckbb, ckmt2a, clasp1a, cldn15a, cldn7a, cldnd1a, clic5a, clic5b, clip2, clstn1, clstn2a, clstn3, cltcb, clvs2, cnga3a, cnih2, cnksr2b, cnn2, cnp, cnrip1a, cntn1b, cntn3b, cntn4, cntnap2a (PMID 39104825)
- cntnap5b, cntnap5l, coa8, col10a1a, col11a1b, col17a1a, col1a1a, col1a2, col27a1b, col2a1b, col5a1, col5a2a, col6a1, col6a2, col8a2, col9a1a, col9a3, coq3, coro1b, coro1cb, cox4i2, cpe, cpeb4b, cplx2b, cpne7, cpt1b, cpt2, crabp1a, crabp2b, cracd, creb3l1, crebzf, crip1, crip2l, crmp1, crsp7, crx, cry3a, cryaa, cryba1b, cryba1l1, cryba2a, cryba2b, cryba4, crybb1, crybb1l1, crybb1l2, crybb1l3, crybgx, crygm2d1, crygm2d10, crygm2d11, crygm2d12, crygm2d13, crygm2d14, crygm2d15, crygm2d16, crygm2d17, crygm2d18, crygm2d19, crygm2d2, crygm2d20, crygm2d21, crygm2d3, crygm2d4, crygm2d5, crygm2d6, crygm2d7, crygm2d8, crygm2d9, crygm2f, crygm5, crygmx, crygmxl1, crygmxl2, crygn2, csdc2a, csnk1e, cspg5a, cspg5b, csrnp2, csrnp3, csrp2, ctbp2a, cthrc1a, ctnna2, ctnnbip1, ctnnd2a, cuedc1a, cux1a, cyfip2, cygb1, cyp26b1, cyp2aa3, cyp2ad3, cyp2r1, cyp4t8, cyp8b1.1, cyth3a, daam1a, dab1a, dab1b, dab2ipa, dachc, dachd, dagla, dao.2, dazap1, dazap2, dbn1, dbpa, dclk1b, ddah2, ddx3xa, ddx5, def8, defbl1, desi1a, desi2, dhrs11b.2, dio2, dipk1aa, diras1a, disp2, disp3, dlg2, DLG4, dlgap1b, dmxl2, dnajb11, dnajb6b, dnajc5aa, dnajc5ab, dnajc6, dnajc7, dnase1l1l, dnm1a, dnm1b, dnm3a, dnmt3ab, dock3, dock4b, dock7, dpf1, dpp6b, dpysl2b, dpysl3, dpysl4, dpysl5a, dpysl5b (PMID 39104825)
- dram2b, drgx, dscama, dscamb, dscaml1, dync1i1b, dync1i2b, dync1li1, dync2h1, dyrk2, dzip1l, ebf1b, ebf3a, edil3a, eef1a1b, efhd1, efhd2, efna3a, egflam, ehbp1, eif1, eif1axb, eipr1, elavl1b, elavl4, elfn1b, elmo1, elmo2, elmod1, elovl4a, elovl4b, elovl6, emilin1a, eml2, eml5, eml6, emx2, enam, endou2, eno2, enoph1, entpd3, epb41l3a, epd, epdl2, epha6, ephb2a, epn1b, erc1a, erc2, esr2a, esr2b, esrra, esrrga, etnk1, etnppl, etv1, evi5l, exoc3, fabp10a, fabp7a, fads6, faimb, fam110b, fam124a, fam13b, fam161a, fam163ab, fam168a, fam184aa, fam184ab, fam184b, entrep3, fam219aa, FAM49A, fam49al, fam78ba, fam91a1, fbp2, fbxo11b, fbxo41, fbxo45, fbxw2, fbxw4, fez1, fez2a, fezf2, fgf11b, fgf12a, fgf13a, fgf18b, fgfbp2b, fgfbp3, fhdc4, fibina, fkbp1ab, fkbp5, flnbb, flrt1b, flvcr1, fmn2b, fmnl1a, fmnl2b, fmoda, fnbp1a, fnbp4, fndc10, foxb1a, foxg1b, foxj3, foxo3a, foxo3b, foxo4, foxp2, foxp4, foxq1a, foxq2, frmpd1b, frmpd3, frzb, fscn1b, fsd1, fstb, fstl3, fstl4, fstl5, fus, fut9a, fut9d, fxyd6, fxyd6l, fyna, g3bp2a, gabbr1b, gabpb1, gabra1, gabrb2a, gabrb4, gabrp, gad1b, gad2, gal3st4, galnt1, galnt13, galnt9, galntl6, gap43, gata3, gbx2, gdi1 (PMID 39104825)
- gdpd2, gdpd5b, gfap, gfi1ab, gfra4a, ggctb, gjd2b, gli3, glipr1b, glmnb, glra1, glrba, glulc, gnai2b, gnal, gnao1a, gnao1b, gnaz, gnb1a, gnb2, gnb3a, gnb5b, gng13b, gng3, gng8, gngt2a, golga7ba, got2b, gpam, gpc1a, gpc6a, gphnb, gpm6aa, gpm6ab, gpm6ba, gpnmb, gpr158a, gpr158b, gpr179, gpr22a, gpr22b, gpr37a, gpr75, gpr85, gprin3b, gpsm1a, gria1a, gria2b, gria3b, gria4a, grifin, grik2, grin1a, grin1b, grin2aa, grin2ab, grin2da, grm2b, grm3, grm4, gsk3ba, gsna, gstk1, gstm.3, gstt1a, guk1b, gyg1b, h3f3c, hadhaa, hadhab, hadhb, hap1, hapstr1b, hce2l2, hcn5, hepacama, herc2, hgs, hhatla, hhatlb, hivep3a, hlfa, hmga1b, hmgb1a, hmgb3a, hmgn3, hmgn6, hmgxb4a, hmx4, hnrnpa0a, hnrnpr, hnrpkl, homer1b, hook1, hoxa11b, hoxa13b, hoxb5a, hoxb5b, hp1bp3, hpca, hpda, hpgd, hs3st4, hsbp1a, hsc70, hsd11b2, hsd17b12b, hsd17b7, hsd17b8, hsp90b1, hspa4l, hspb6, hspb9, htr1aa, htra1a, htra4, hunk, hwa, id2a, id4, ifitm5, ifrd1, ift172, igf1, igfbp5b, igfn1.1, igfn1.3, iglon5, igsf21a, igsf21b, igsf9ba, ikzf4, il16, il1rapl1a, il4i1, inhbaa, ino80db, inpp5l, insyn1, ip6k2a, iqsec3a, iqsec3b, irx6a, isl1a, isl2b, islr2, itga10, itga9, itgb5, itm2ca (PMID 39104825)
- itsn2a, jakmip2, jam3a, jmjd1cb, jph3a, jph3b, jpt1b, kalrnb, kank2, kank4, kcna1a, kcnc1a, kcnc1b, kcnc2, kcnd2, kcnj10a, kcnma1a, kcnn1a, kcnq2a, kcnq5a, kctd1, kctd15a, kctd16a, kctd4, kctd5b, kctd8, kdm6bb, khdrbs2, khdrbs3, kiaa1549la, kidins220b, kif19, kif1aa, kif1ab, kif21a, kif26ba, kif26bb, kif3a, KIF3C, kif3cb, kif5aa, kifap3a, kifap3b, kifc3, kirrel1b, kirrel3a, kitb, klf13, klf2a, klf2b, klf3, klhdc7a, klhl11, klhl14, klhl15, klhl17, klhl29, klhl3, klhl7, kmt2bb, kpna1, kras, krt1-19d, krt1-19e, krt15, krt1-c5, krt94, ksr2, kyat1, l2hgdh, lactbl1a, laptm4b, lat, lcor, lcorl, lctla, ldb1a, ldb2a, ldb2b, ldlrad4a, lef1, lemd1, letm1, lgals2b, lgsn, lhfpl3, lhx2b, lhx4, lhx9, lim2.4, lim2.5, lin7a, lin7c, linc.setd1ba, lix1l, lmbrd2b, lmo1, lmo3, lmo4b, lmod3, lmtk3, lonrf4, loxa, loxl1, loxl4, lpin1b, lratb.2, lratd1, lrch1, LOC797812, lrfn4a, lrfn5a, lrp1aa, lrp8, lrrc14b, lrrc34, lrrc39, lrrc4.1, lrrc4ba, lrrc4ca, lrrc4cb, lrrc7, lrrfip1b, lrrtm1, lrrtm2, lum, lurap1, luzp2, ly6pge, mab21l1, mab21l2, maco1a, macroh2a2, madd, maf1a, mafaa, mafgb, mag, magi1b, magixa, maip1, man1a2, map1aa, map1ab, map3k9, map4k6, map4l, map6b, map7d1b, map7d2a (PMID 39104825)
- map7d2b, mapk10, mapk7, mapk8a, mapk8ip1a, mapk8ip3, mapre3b, maptb, marcksl1a, marcksl1b, mast1b, matn1, matn4, mb, mbd1a, mbd3b, mbnl2, mbpa, mcf2lb, mdga2a, mdkb, saxo6, mef2aa, mef2cb, megf8, meis2a, mepceb, metap2a, mfap5, mfge8a, mgat4a, micu3a, micu3b, mid1, mid1ip1b, mir124-3, mir181b-3, mir92a-1, misp, mkrn1, mkxa, mllt11, mmp14a, mob4, morn4, mpp3a, mpp3b, mpped1, mpped2a, mrap2a, mrasb, msi2a, msi2b, mthfd1a, mtmr1a, mtmr7b, mtss2b, mtus2a, muc5.2, mvda, myadmb, mybpc1, mybpha, mybphb, mycbp2, myh11a, myh14, myh7ba, myhb, myhz1.1, myhz1.2, myhz1.3, myhz2, myl1, myl2a, myl4, mylipb, mylk4a, mylk4b, mylkb, mylpfa, mylpfb, mylz3, mymk, myo10l1, myo5b, myo9ab, myom2a, myoz1b, myoz2a, myoz3a, myripa, myripb, myt1la, nacad, nae1, nap1l4b, napba, nat16, nbeaa, ncam2b, mt-nd1, mt-nd2, mt-nd3, mt-nd4l, ndel1a, ndfip1, ndrg1b, ndrg2, ndrg4, ndst2b, neb, necab2, neff1, neff2, negr1, nell2b, neurl1aa, neurod1, neurod2, neurod6a, neurod6b, nexmifb, nfasca, nfia, nfic, nfil3-5, nfil3-6, nfixb, ngfra, nhsb, nlgn1, nlgn2a, nlgn3a, nlgn3b, nlgn4xa, nmnat2, nmt2, nog3, nol4la, nol4lb, nos1apb, notum2, nova2, npas3, nptna, nptnb, npvf, nr1d2a, nr2c2 (PMID 39104825)
- nr2e3, nr2f1b, nr4a2a, nr4a2b, nrap, nrxn1a, nrxn2a, nrxn3a, nsd1b, nsfa, nsg2, ntf3, ntn5, ntng2a, ntrk3a, ntrk3b, nuak1b, nudt14, nudt3b, nwd2, nxph1, nyap2b, oaz1b, oaz2b, olfm1a, olfm1b, olfm2a, olfm3a, olfml3a, olfml3b, olig1, opa1, opn1lw2, opn1sw1, opn6a, oprl1, osbp2a, otofa, otofb, otos, otulina, otx2b, otx5, oxt, p2ry1, p2ry2.1, pabpn1l, pacs2, pacsin1a, pafah1b1b, pag1, pah, palm1a, palm1b, palmda, pals2b, pank1b, panx1b, panx3, parp8, parvb, pax10, pax6b, pbrm1, pbx1a, pbx3b, pcare1, pcbp3, pcbp4, pcdh10a, pcdh11, pcdh1a, pcdh1a4, pcdh1g29, pcdh1g30, pcdh1g31, pcdh1g33, pcdh1g9, pcdh1g5, pcdh1g28, pcdh20, pcdh2a36, pcdh7a, pcdh7b, pcdh8.1, pcdh9, pcloa, pclob, pcnx2, pcp4a, pcp4l1, pcxa, pdcl, pde10a, pde4a, pde4dip, pde6gb, pdgfrl, pdia3, pdia8, pdk4, pdlim3b, pdzd2, peli3, per1a, per1b, per3, pex5, pfkfb4b, pfkma, pfn2a, pfn2b, pgam1b, pgam2, pgls, pgm2, pgp, phactr3a, phactr3b, phf24, phka2, phkg1a, phlda1, phyhipla, pik3r3a, pip4k2aa, pip4k2ab, pip5k1cb, pisd, pkib, pkmb, pknox2, plaa, plaat1, plac8.1, plcb1, plch2a, zgc:112023, plcxd3, plekhg5a, plppr3b, plppr4a, pmchl, pmelb, pmvk, pomgnt1, ponzr3, ponzr4, postna, pou4f1 (PMID 39104825)
- pou4f2, pou4f3, pou4f4, pou6f2, ppardb, ppfia3, ppfia4, ppip5k1a, ppm1e, ppp1r14ba, ppp1r14c, ppp1r17, ppp1r1b, ppp1r27a, ppp1r9ba, ppp1r9bb, ppp2r1bb, ppp2r2ba, ppp2r2ca, ppp2r5b, ppp3ca, ppp3cb, ppp3r1a, ppp6r2a, prdm2a, prdm8a, prdm8b, prelid3a, prkacab, prkar2ab, prkar2b, prkg1b, prom1b, prox1a, prox3, prph2la, prr12b, prr15lb, prr18, prr35, prss1, prss35, prune2, psd2, psd3l, psme4a, ptbp2b, ptchd1, ptchd4, ptenb, ptges2, pth3r, ptmaa, ptn, ptp4a1, ptp4a2a, ptpn11b, ptpn5, ptprdb, ptprea, ptprua, ptprub, ptprz1a, ptprz1b, purab, pvalb1, pvalb2, pvalb5, pvalb6, pvalb8, pxdc1b, pygmb, qki2, qkib, rab11bb, rab14, rab33a, rab3aa, rab3ab, rab3c, rab3ip, rab42a, rab6ba, rab6bb, rabgef1l, rabl2, rabl6b, rac3a, rac3b, radil, ralaa, ralgapa2, ralgps1, rapgef2b, rasgrf2a, rassf5, raver2, rbfox1, rbfox1l, rbfox2, rbfox3a, rbm24a, rbm38, rbp2a, rbp2b, rbp4, rbp5, rbp7b, rbpms2a, rbpms2b, rc3h2, rcan3, rcvrn2, rcvrna, rdh5, rdh8a, reep6, rem1, rem2, rev1, rftn2, rgra, rgs11, rgs17, rgs20, rgs5a, rgs7bpa, rgs9b, rhag, rhbg, rho, rhoq, ric3a, rimbp2a, rims1b, rims2a, rims2b, rlbp1a, rln3a, rnasekb, rnd1a, rnd1b, rnd3b, rnf157, rnf180a, rnf220b, rnf41, ro60, robo2, rogdi (PMID 39104825)
- roraa, rorab, rp1l1a, rpgrb, rpgrip1, rph3ab, rpz5, rs1a, rspo4, rtbdn, rtn1a, rtn1b, rtn4r, rufy3, runx1t1, rusc1, rusc2, rax, rxrbb, rxrga, rxrgb, rybpa, s100a10a, s100t, s1pr1, s1pr5a, saga, sagb, sall2, samd7, samsn1a, sanbr, satb1b, sc5d, scai, scamp5b, scaper, scdb, scg3, scinla, scn2b, scn4ab, scn4ba, scn8aa, scn8ab, scocb, scrt1b, scrt2, sec14l8, sel1l, sema6ba, sephs3, septin15, septin3, septin4a, septin8b, seraf, serp2, serpine3, sertad4, sez6a, sfrp2, sgca, sgce, sgip1a, sh3bgrl3, sh3bp5lb, sh3gl2a, sh3glb2b, shank2b, shc1, shisa7b, shox, shox2, shtn3, sike1, sipa1l3, six6a, six7, slc12a2, slc12a5b, slc15a1b, slc17a6b, slc18a3b, slc1a1, slc1a2b, slc1a8a, slc24a6a, slc25a12, slc25a18, slc25a19, slc25a36a, slc25a4, slc25a44a, slc32a1, slc35g1, slc35g2a, slc35g2b, slc37a4b, slc38a3a, slc39a10, slc4a10a, slc4a11, slc4a4a, slc6a1a, slc6a1b, slc6a1l, slc6a5, slc7a14a, slc8a4a, slc9a6a, slc9a6b, slc9a7, slitrk4, slitrk6, smarcc2, smarce1, smc1a, smpx, smyhc2, snap25a, snap25b, snap91a, snap91b, sncga, snphb, snx27b, socs5b, socs7, sorcs2, sowahcb, sox12, sox14, sox4a, sox4b, sox6, sp4, sp5a, sp5l, spata22, spega, spegb, spns3, spock2, spock3, spon2b, spred3, sprn, spsb3a, sptbn4a (PMID 39104825)
- srcin1a, srcin1b, srgap1b, ssh1b, st6gal1, st8sia1, st8sia5, stambpl1, stat1a, steap4, stk17a, stk25a, stm, stmn1b, stmn2a, stmn2b, stox2a, stt3b, stx1b, stx3a, stx6, stxbp1a, stxbp1b, stxbp5a, stxbp5l, sulf2a, sulf2b, sult2st2, sun2, susd4, sv2a, sv2bb, syn1, sync, syne1b, syngap1b, syngr3a, syngr3b, synj1, synpo2b, sypa, sypb, syt1a, syt1b, syt2a, syt3, syt4, syt5b, syt6b, syt7b, syt9a, syt9b, tacc2, tada2b, taf6, tafa3b, tafa4b, tafa5a, tanc2b, tapbpl, tbc1d10b, tbc1d12b, tbc1d22b, tbc1d24, tbr1b, tcea2, tcf20, tcf7l2, tcp11l2, tdg.2, tdrd7b, tecrl2b, tefb, tenm2b, tenm3, tfap2a, tfap2b, tfap2c, tfap2e, tfpil, thap7, thrb, tia1, tiam1a, tjp1b, tkta, tlcd3ba, tlcd5b, tln1, tm6sf2b, tmeff2a, tmem108, tmem178a, tmem178ba, tmem178bb, TMEM179, tmem198aa, tmem229b, tmem244, tmem266, tmem269, tmem276b, tmem35a, tmem38a, tmem59l, tmem63bb, tmsb2, tmx3a, tnfrsf14, tnika, tnip1, tnmd, tnnc2.2, tnni1d, tnni2a.2, tnni2a.3, tnni2a.4, tnni2b.1, tnni2b.2, tnnt3b, tnr, tnxba, tob1a, tom1, tox, tox2, tpgs1, tpk2, tpm1, tpma, tpm4b, tppp3, trappc14, trappc6b, trim101, trim107, trim2b, trim33, trim66, tsc22d3, tshz2, tspan12, tspan2a, tspan33b, tspan3b, ttbk1b, ttc36, ttc39c, ttll4, ttll7, ttn.1 (PMID 39104825)
- ttn.2, ttyh3b, tuba1a, tuba1c, tuba2, tuba8l2, tubb4bl, tubb5, tulp1a, tulp4b, ubap2l, ube2d2l, ube2d4, ube2f, ube2kb, ube2o, ube2v2, ubl3a, ubl3b, ublcp1, ubtf, ubtfl, uchl3, uck1, uck2a, ufc1, ufd1l, ulk2, unc13a, unc80, unm_sa1614, uox, upf3a, urahb, ush2a, usp19, usp49, vamp1a, vamp2, vangl1, vat1, vcanb, vipas39, vps13c, vps26bl, vps41, vsnl1a, vstm2b, vsx1, wasf3a, wdr11, wdr47b, whrna, wnk1a, wsb2, wwp2, xirp2b, xkr4, ywhaba, ywhag1, ywhag2, ywhah, zbtb20, zbtb5, zc4h2, zdhhc5a, zdhhc8b, zeb2b, zfand4, zfpm2a, zfpm2b, zfr, zhx3a, zmp:0000000937, zmp:0000000991, znf219, znf296, znf362b, znf385b, znf395b, znf512b, znf536, znrf1, zwi (PMID 39104825)

1H,1H,10H,10H-perfluorodecane-1,10-diol results in increased expression of mRNA:
- aaas, aacs, aamp, aars1, aatf, abcb5, abcc2, abce1, abcf1, abhd6a, acbd3, acp1, acsbg2, acsl3b, acsl5, acss1, adh5, adi1, adka, adss2l, afap1l1b, afg2b, afg3l1, aga, ahcy, aimp1a, aimp1b, aimp2, ajuba, ak2, akap12b, akirin2, akr1a1a, akt1s1, aldh18a1, aldh1l1, aldh1l2, aldocb, alg11, alg2, alms1, alox12, ambp, angpt2a, ankhd1, ankrd11, ankrd39, anks3, anln, anln2, anp32a, anp32b, anxa1b, anxa2a, ap3b1a, ap3m1, apoa1b, apobb.1, apodb, aprt, aqp1a.1, arcn1a, arf1, arf4a, arf4b, arf5, arg2, arhgap11a, arhgap19, arhgap21b, arhgap29b, arhgap46a, arhgef1, arhgef18a, arid3b, arl1, arl8, armc1l, arpp21, arrdc3a, arrdc3b, arsg, ascl1a, ascl1b, asf1ba, asf1bb, asns, aspg, aspm, atad5a, atf3, atf4a, atf5b, atic, atoh1a, atoh7, atp1a1a.1, atp1a1a.2, atp1a1a.3, atp1a1a.4, atp1a1a.5, atp1b1a, atp1b1b, atp1b3a, atp6ap1b, atp6v0e1, atp8b3, atrip, aurka, aurkb, axin1, axin2, bach1b, bahcc1b, bambia, banf1, barx1, baz1b, bcap31, bcat1, bcor, bet1, bhlhe40, bhlhe41, bhmt, birc5a, blm, bmb, bmp5, bms1, bnip4, boc, bop1, brf1a, bri3, btbd10b, btf3, btg2, btg3, bub1ba, bub1bb, bub3, brix1, c1qbp, c1ql1, c1qtnf9, c6.2, c9, ca15a, cad (PMID 39104825)
- cant1a, caprin1b, carm1, cars1, casp9, casq2, cbfa2t2, cblb, cbr1l, cbsb, cbx2, cbx3a, cbx7a, cc2d1b, ccdc187, ccdc86, ccl34a.4, ccn2a, ccna2, ccnb1, ccnb3, ccnd1, ccndx, ccne2, ccnf, ccng1, ccnjl, cd164, cd63, cd68, cd9b, cdc14b, cdc20, cdc25b, cdc40, cdc45, cdc6, cdc7, cdca3, cdca5, cdca7a, cdca7l, cdca8, cdh1, cdh17, cdk1, cdk2, cdk5rap1, cdkn1ca, cdkn1cb, cdon, cdx4, ceacam1, cebpb, cebpg, cecr2, celsr1b, cemip2, cenpe, cenpf, cenph, cenpi, cenpk, cenpp, cenpu, cenpw, cenpx, cep131, cep135, cep152, cep55l, cep85, cers2b, cfh, cfi, cgnb, chad, chaf1a, chchd2, chd4b, chd7, chek1, chfr, chmp1b, chrac1, chtf18, chtf8, cip2a, cisha, cishb, cited2, cited4b, ckap2l, ckap4, ckmt1, cks1b, cldc1, cldn23.1, cldn3c, cldn5a, cldn7b, cldnb, cldne, cldni, clk4a, clmnb, cnbpa, cnbpb, cnot4b, coa3a, col12a1b, col14a1a, col18a1a, col23a1a, copa, copb1, copb2, cope, copg2, mt-co1, cox17, mt-co2, cox5ba, cpox, cpsf6, crabp1b, crabp2a, crb3b, creb3l3l, creg2, crk, crkl, crls1, csde1, cst14a.2, cstf3, ctdp1, cth, ctps1a, ctsa, ctsba, ctsc, ctsla, ctslb, ctslb.4, ctss2.1, cul4b, cxcl12a, cxcl12b, cxcr3.3 (PMID 39104825)
- cxcr4a, cxcr4b, cyp1b1, cyp20a1, cyp24a1, cyp26c1, cyp27c1, cyp2aa1, cyp2aa9, cyyr1, dact2, dag1, dao.1, dap, dars1, dbf4, dbi, dbx1a, dcaf17, dcbld1, dctd, ddit3, ddx10, ddx11, ddx21, ddx24, ddx27, ddx31, ddx47, ddx54, ddx56, dek, denr, depdc1, dhdh.1, dhfr, dhodh, dhrs13l1, dhx32b, dhx37, diabloa, diablob, dkc1, dkk1b, dla, dlb, dlc, dld, dlgap5, dll4, dlx2a, dnajc15, dnase1l4.1, dnase1l4.2, dnmt3bb.2, dnmt3bb.3, dnttip2, dpy30, dus3l, dusp1, dusp6, dvl2, e2f4, e2f7, e2f8, ebf2, ebna1bp2, ecd, ect2, ednrab, eed, eef1g, eef2a.1, efnb2a, egln3, egr2a, eif2ak3, eif2b1, eif2b2, eif2b4, eif2d, eif2s1a, eif2s1b, eif2s2, eif2s3, eif3ba, eif3c, eif3g, eif3ja, eif3a, eif4a3, eif4ebp2, eif4ebp3l, eif5a2, eif5b, eif6, elf3, ell, elmod2, elovl7a, eme1, emp2, en1b, enc3, eno1a, eno3, epcam, epdl1, epha2a, epha4l, epha7, epn2, eprs1, ercc6l, erf, erfl3, ergic3, esco2, esf1, espl1, esrp1, ets2, etv5b, eya2, f2, f5, fabp1b.1, fabp1b.2, fabp2, fabp3, fam114a2, fam76b, sack1d, fam8a1b, fancf, fanci, farsa, farsb, fat1a, faua, fbl, fbp1a, fbxl5, fbxo5, fcf1, fen1, fermt1, fetub, fga, fgb (PMID 39104825)
- fgf24, fgfr1a, fignl1, fkbp4, flt1, fn1b, fosab, fosl1a, fosl2, foxa, foxa2, foxc1a, foxd1, foxj1a, foxk2b, foxn2b, foxn4, fpgs, fras1, frem2a, frmd4a, fstl1a, fth1a, fthl27, ftr86, ftsj3, fuca1.1, fxyd11, fxyd2, fzd5, fzd7a, g2e3, g6pc1a.1, gaa2, gabpb2a, gadd45aa, gadd45ba, gadd45gb.1, gamt, gapdhs, gar1, gars1, gata6, gatad2ab, gcgb, gcgra, gchfr, gclc, gcna, gdf11, gfra4b, ghrb, gins1, gins2, gins3, gins4, glceb, gli2a, glod5, glulb, gmnn, gmppb, gnl2, gnl3, gnmt, gnpda1, golga5, gpia, gpn2, gpt2, gpx4a, gpx4b, grapa, grb14, greb1, greb1l, gspt1l, gsta.2, gsx1, gtpbp1, gtpbp4, gtse1, guk1a, gusb, h1-10, h2az2b, H3F3A, h3f3d, hagh, hao1, hars, haspin, hat1, haus2, haus4, haus5, haus6, haus8, hax1, hbbe3, hbegfa, hbs1l, hcfc1a, hcfc1b, he1.1, he1.2, heatr3, her12, her15.1, her15.2, her2, her4.1, her4.2, her4.3, her4.5, hes1, hes4, hes2.2, hes6, hhip, hhla2a.1, hif1al, hif1an, higd1a, hinfp, hirip3, hist1h2a6, histh1l1, hmbsb, hmga1a, hmgb2b, hmgn1a, hmgn2, hmmr, hnrnpa1b, hnrnpl2, homer3b, homeza, hopx, hoxc1a, hpf1, hsd17b12a, hsp70.3, hspa8, hspa9, hspb8, hspb9l, hspd1, hspe1, hyal2b (PMID 39104825)
- hyi, iars1, id1, id3, ier2a, ier2b, ier5, igdcc3, igf2bp1, igfbp1a, il10rb, il17rd, ildr1a, immp1l, imp3, inavaa, incenp, inppl1a, ins, insm1a, insm1b, invs, ipcef1, ipo7, ipo9, irf2bp2b, irg1l, irs1, irs2b, isca1, isg15, itih2, itih3a.1, itm2cb, itsn2b, ivns1abpb, jag1a, jag1b, jag2b, jam3b, jarid2b, jmjd6, jpt2, jtb, jun, junba, junbb, kank1a, kars1, kat7b, katnbl1, kcmf1, kcnj1a.2, kcnj2a, kcnk5a, kdelr2a, kdelr2b, kdm2aa, kdm5ba, kdm6ba, khdc4, khsrp, kiaa0895l, kidins220a, kif11, kif14, kif15, kif20ba, kif20bb, kif22, kif23, kif2c, kif4, kifc1, kirrel2, klhl43, kmt2a, kmt5ab, knl1, knstrn, kpna2, kpnb1, ipo5, krcp, kri1, krt18a.1, krt4, krt8, ksr1b, lama5, lamb4, lamc1, larp1b, lars1b, lbr, lbx1b, lbx2, ldhba, leng8, leng9, lepr, lfng, lhfpl2a, lhx5, lig1, lig3, limk2, lin28ab, lipea, lipg, llph, lmnb1, lmx1ba, loxl5b, lpla, lrp5, lrr1, lrrc42, lrrc59, lrrfip1a, lrrn1, lrwd1, lsm11, lsp1a, lsp1b, lyrm4a, lzts1, maco1b, mad2l1, mafbb, magt1, mala.2, maml1, map1lc3cl, map3k14a, map7d1a, mapkapk2a, mars1, mastl, matn3b, mcl1a, mcl1b, mcm10, mcm2, mcm3, mcm4, mcm5, mcm6, mcm7, mcm8 (PMID 39104825)
- mcm9, mcmbp, mcrip2, mdka, mdm2, mdp1, meis3, melk, mesd, metap1, metrn, mex3b, mfap4.1, mfap4.2, mgst1.2, mib1, mibp, mibp2, mical2b, micall2b, mindy1, mir199-1a, mis12, mis18a, mis18bp1, mki67, mknk2a, mknk2b, mllt10, mmadhcb, mmp30, mmp9, mms22l, mob1a, mob3a, mpp1, mrpl2, mrtfab, ms4a17a.4, ms4a17a.5, msh6, msna, mss51, msx1b, mt2, mtdha, mtfr2, mthfd1l, mthfd2, mto1, mus81, mvp, mxd3, myb, mybbp1a, mybl1, mybl2b, mybpc2b, myca, mycla, mycn, myf5, myl10, mylipa, mylk3, n4bp2l2, naa15a, naa20, naga, nap1l1, nars1, nasp, aspnat, nav2b, ncapd2, ncapd3, ncapg, ncaph, ncaph2, nucleolin, ncoa3, ncoa7a, ndc1, ndc80, nde1, ndel1b, neil3, nemp1, nes, neurog1, nfatc2ip, nfe2l2b, nfil3, nfkbiaa, nfkbie, ngs, nhlh2, nhp2, nifk, nin, nip7, nitr1a, nitr1b, nitr1l, nktr, nkx6-2, noc2l, noc4l, nol10, nol11, nolc1, nop10, nop16, nop53, nop56, nop58, notch1a, notch1b, notch3, npc1, npm1a, nppcl2, nr0b2a, nr1h5, nr2e1, nr2f5, nr2f6a, nr2f6b, nrarpa, nras, nrip1b, nsa2, nsd2, nsmce1, nt5c3a, nt5dc2, ntn1a, nuak2, nucb2a, nudt15, nuf2, numa1, nup205, nup210, nup37, nup98, nupr1b, nusap1, nutf2l, nxf1b (PMID 39104825)
- oc90, oclna, oclnb, odc1, oip5, olig3, olig4, onecut1, onecutl, optn, orc4, orc6, otc, otpb, otx1, otx2a, p4ha1b, p4ha2, pa2g4a, pabir2, pabpc1a, pagr1, paics, pak1ip1, palb2, cenpm, pard6gb, parp2, patl1, pax3a, pax5, pbk, pbx2, pcdh18a, pcgf6, pck1, pck2, pcna, pdap1a, pdap1b, pdcd11, pdcd4a, pdgfab, pdgfra, pdk2a, pds5b, pdxdc1, pelp1, pes1, pet100, pex7, pfkfb3, phf6, phgdh, phlda2, pho, phox2bb, phtf1, pi4k2a, pif1, pik3ip1, pim1, pinx1, pitx2, pklr, pkp1b, pla2g12a, pla2g15, plagx, plch1, plekhh1, plgrkt, plk1, plk3, plvapb, pmp22a, pms2, pmt, pno1, pnp5b, pnpla6, pnrc2, poglut2, pola1, pola2, pold1, pole, polr1a, polr1g, polr2a, polr2f, polr3e, polr3glb, pon1, porb, pou1f1, pou2f2a, pou2f2b, pou3f1, pou3f3a, pou3f3b, ppat, ppifb, ppil1, ppm1g, ppp1r15a, prc1a, prdx1, prkcsh, prl, prpf19, prpf38b, prpf39, prps1a, prrg2, prtgb, psap, psat1, psen1, psmd9, ptdss2, ptgdsb.1, ptges3b, ptgfrna, ptgr1.1, ptgs1, ptgs2b, ptpn1, ptprna, pttg1, puf60b, pum3, pus1, pus7, pwp1, pwp2h, pycr1b, qars1, qkia, qng1, rab18b, rab32a, rab43, rabac1, racgap1, rad1, rad18, rad23b, rad50, ran (PMID 39104825)
- ranbp1, ranbp2, rangap1a, rangap1b, rarab, rars1, rasd1, rasgef1bb, rassf1, raver1, rbbp8nl, rbm14a, rbm4.2, rbp4l, rbpjb, rcl1, rcor2, rdh10b, recql4, recql5, reep3b, reep5, relb, rest, rexo4, rfc2, rfc4, rgl1, rgmd, rgs4, rhbdl3, rhov, rif1, rimkla, rin2a, riox1, riox2, rn7sk, rnaseh2a, rnaseh2b, rnaseh2c, rnd3a, rnf128a, rnf145b, rnf181, robo3, rock2a, rp9, rpa1, rpa2, rpa3, rpf2, rpl10, rpl10a, rpl11, rpl13, rpl17, rpl18, rpl18a, rpl21, rpl22, rpl22l1, rpl23, rpl23a, rpl24, rpl27, rpl28, rpl29, rpl3, rpl30, rpl31, rpl32, rpl35, rpl36, rpl36a, rpl37, rpl39, rpl5a, rpl5b, rpl7, rpl7a, rpl7l1, rpl8, rplp0, rplp1, rplp2a, rplp2b, rprd2a, rps10, rps11, rps12, rps15, rps16, rps19, rps19bp1, rps2, rps20, rps23, rps25, rps26, rps26l, rps27.1, rps27.2, rps27a, rps27l, rps28, rps3, rps3a, rps4x, rps5, rps6, rps7, rps8a, rps9, rpsa, rpusd2, rrbp1b, rreb1a, rrm1, rrm2, rrp12, rrp15, rrp36, rrp8, rrs1, rsl1d1, rspo2, rtca, rtcb, rwdd4, rx1, s100u, s100v1, sall4, saraf, sars1, sass6, scaf11, sdad1, sdc4, sdccag8, sec13, sec22ba, sec22bb, sec31a, selenbp1, sema6d, septin9b, serbp1a, serf2b (PMID 39104825)
- serinc5, serpina1, serpina1l, serpine1, serpinh1b, sesn2, sesn3, seta, setb, setbp1, setdb1a, sfpq, sfrp5, sfxn2, sgo1, sgo2, sh3bp4a, sh3gl1a, shcbp1, shisa3, shmt1, shroom2a, shroom4, sil1, sim1a, sin3ab, sinhcaf, sinhcafl, siva1, ska1, skib, skp2, slbp, slc11a2, slc12a10.2, slc12a10.3, slc12a3, slc13a4, slc16a6a, slc16a9b, slc18a3a, slc1a3a, slc1a4, slc1a5, slc20a1b, slc22a31, slc25a5, slc29a1a, slc29a1b, slc29a2, slc2a3a, slc30a1a, slc30a4, slc38a5a, slc39a9, slc3a2a, slc43a1a, slc43a2b, slc4a2a, slc4a4b, slc66a1, slc7a1b, slc7a3a, slc7a7, slit3, smad7, smad9, smarca5, smarcb1b, smc2, smc4, smn1, smo, smtnl1, smyhc1, snai1b, snai2, snap23.2, snrpa1, snrpb, snrpd1, snrpe, snu13b, socs3a, socs3b, sost, soul2, sox19a, sox21a, sox3, sox7, sox9b, spc24, spc25, spdl1, spinb, spink2.1, spint1a, spns1, spry4, sptlc2b, sptlc3, sqstm1, srebf2, srp72, srprb, srrt, srsf11, srsf6b, srsf7a, ssb, ssrp1a, sst1.2, sst2, st3gal7, st8sia2, stab2, stag2b, stard14, stard3, stc1l, stc2a, stil, stk36, stmn1a, stmn4l, stx17, styxl2, suds3, sumo3b, suox, supt16h, suv39h1b, swi5, sycp1, tac1, tacc3, taf15, tagln2, tars1, tbp, tbx2b, tcerg1a, tcf12, tcf7l1a, tcf7l1b, tcima, tcirg1b, llcp, tdh (PMID 39104825)
- terf2ip, terf2, tert, tex264a, tfdp1b, tfdp2, tgif1, tgoln2, thoc5, ticrr, tifa, timeless, tinf2, tjp3, tktb, tle3a, tle3b, tlx2, tm6sf2a, tma7, tmed1b, tmem110l, tmem115, tmem131, tmem131l, tmem134, tmem167a, tmem176l.1, tmem176l.4, tmem184a, tmem263, tmem30b, tmem71, tmem88b, tnfb, tnfrsf19, tnfrsf1a, tnnc1b, tnni4b.2, tom1, tomm20a, top2a, toporsa, tox3, tp53, tp53bp2a, tp53inp2a, tpm2, tpmt.1, tpt1, tpte, tpx2, tram1, trib3, trim55b, trim71, trip11, trnau1apb, troap, tsen34, tspan36, tspan6, tspo, tspy, tsr1, tsr2, ttk, tuba1b, tuba5, twist1a, txlnbb, txna, txnb, txnipa, txnipb, txnrd3, tyms, tyrp1a, u2surp, uba52, ubald1b, ubap2b, ubb, ube2c, ube2e1, ube2s, ube3d, ubr7, ubxn7, ubxn8, uhrf1, umps, unc119b, unc45b, unga, upf2, upf3b, uqcc5, urb2, usp1, usp37, usp54a, utp11, utp15, utp23, utp3, utp4, vars1, vaspb, vegfaa, vgll4b, vhl, vox, vps13a, vps9d1, vrk2, vsx2, vwa5a, wars1, wasf3b, wdhd1, wdr43, wdr62, wdr75, wee1, wipf2b, wrap73, wsb1, xbp1, xpo1b, xrcc1, xrcc4, xrcc5, xrcc6, yap1, yars1, yipf6, yrdc, zbtb16a, zbtb16b, zeb2a, zfand2a, zfhx3a, zfp36l1b, zhx3b, zic2a, zic2b, zmym2, znf1005, znf1007 (PMID 39104825)
- znf1154, znf1157, znf185, znf217, znf292b, znf367, znf395a, znf503, znf511, znf703, znfl2a, znhit3, znrd2 (PMID 39104825)

Effects on cell and tissue processes:
- [1H,1H,10H,10H-perfluorodecane-1,10-diol affects embryo development] which affects anatomical structure development, in Embryo, Nonmammalian, Eye (PMID 39104825)
- [1H,1H,10H,10H-perfluorodecane-1,10-diol affects embryo development] which affects anatomical structure development, in Embryo, Nonmammalian, Heart (PMID 39104825)
- [1H,1H,10H,10H-perfluorodecane-1,10-diol affects embryo development] which affects anatomical structure development, in Embryo, Nonmammalian, Yolk Sac (PMID 39104825)
- [1H,1H,10H,10H-perfluorodecane-1,10-diol affects embryo development] which affects anatomical structure development, in Embryo, Nonmammalian, Brain (PMID 39104825)
- [1H,1H,10H,10H-perfluorodecane-1,10-diol affects embryo development] which affects caudal fin development, in Embryo, Nonmammalian, Animal Fins (PMID 39104825)
- 1H,1H,10H,10H-perfluorodecane-1,10-diol affects embryo development, in Embryo, Nonmammalian (PMID 39104825)
- [1H,1H,10H,10H-perfluorodecane-1,10-diol affects embryo development] which affects skeletal system development, in Embryo, Nonmammalian (PMID 39104825)
